Organism: Actinomycetales
Source: RegPrecise 3
Regulator type: Transcription factor
Regulation mode: repressor
Genomes: Frankia sp. EAN1pec (6 genes); Streptomyces coelicolor A3(2) (41 genes); Rhodococcus sp. RHA1 (30 genes); Frankia sp. CcI3 (20 genes); Nocardioides sp. JS614 (30 genes); Streptomyces avermitilis MA-4680 (40 genes); Rhodococcus erythropolis PR4 (8 genes); Nocardia farcinica IFM 10152 (5 genes); Arthrobacter aurescens TC1 (5 genes); Arthrobacter sp. FB24 (5 genes); Janibacter sp. HTCC2649 (28 genes); Acidothermus cellulolyticus 11B (21 genes); Saccharopolyspora erythraea NRRL 2338 (16 genes); Actinosynnema mirum DSM 43827 (20 genes); Streptomyces griseus subsp. griseus NBRC 13350 (42 genes); Saccharomonospora viridis DSM 43017 (21 genes); Nakamurella multipartita DSM 44233 (18 genes); Rhodococcus opacus B4 (35 genes)
Most common sites: TCGTGAAAGCATTCACAA, TCGTGAAAGCGTTCACAT, TTGTGCACGCGTTCACAA, ATGCGAAACTTTTCACAT, ATGTGAACGCGTTCACAA, TCGTGAAGAATTTCACGA

Regulated gene orthologs, most conserved first:
- whiB (WhiB-family transcriptional regulator involved in differentiation and sporulation): 15 of 18 genomes (SCO5240, RHA1_ro06345, Noca_1713, SAV_3016, RER_21900, nfa45800, AAur_2682, Arth_2697, Acel_0560, SACE_6426, Amir_6289, SGR_2274, Svir_30700, Namu_1412, ROP_64060)
- rex (Redox-sensitive transcriptional regulator Rex): 14 of 18 genomes (Franean1_6132, SCO3320, Francci3_0484, Noca_0493, SAV_4738, RER_16400, nfa51710, JNB_09294, Acel_0239, Amir_6731, SGR_4154, Svir_02840, Namu_0919, ROP_17260)
- hemD (Uroporphyrinogen-III methyltransferase (EC 2.1.1.107) / Uroporphyrinogen-III synthase (EC 4.2.1.75)): 14 of 18 genomes (Franean1_6129, SCO3317, Francci3_0487, Noca_0496, SAV_4741, RER_16430, nfa51680, JNB_09279, Acel_0236, Amir_6728, SGR_4157, Svir_02870, Namu_0920, ROP_17230)
- hemA (Glutamyl-tRNA reductase (EC 1.2.1.70)): 13 of 18 genomes (Franean1_6131, SCO3319, Francci3_0485, Noca_0494, SAV_4739, RER_16410, nfa51700, JNB_09289, Acel_0238, Amir_6730, SGR_4155, Svir_02850, ROP_17250)
- hemC (Porphobilinogen deaminase (EC 2.5.1.61)): 13 of 18 genomes (Franean1_6130, SCO3318, Francci3_0486, Noca_0495, SAV_4740, RER_16420, nfa51690, JNB_09284, Acel_0237, Amir_6729, SGR_4156, Svir_02860, ROP_17240)
- nuoA (NADH ubiquinone oxidoreductase chain A (EC 1.6.5.3)): 13 of 18 genomes (SCO4562, RHA1_ro05909, Francci3_0538, Noca_0520, SAV_4837, JNB_09029, Acel_0267, SACE_6902, Amir_6682, SGR_2984, Svir_03160, Namu_0974, ROP_59710)
- nuoB (NADH-ubiquinone oxidoreductase chain B (EC 1.6.5.3)): 13 of 18 genomes (SCO4563, RHA1_ro05910, Francci3_0539, Noca_0521, SAV_4838, JNB_09024, Acel_0268, SACE_6901, Amir_6681, SGR_2983, Svir_03170, Namu_0975, ROP_59720)
- nuoCD (NADH-ubiquinone oxidoreductase chain C, chainD (EC 1.6.5.3)): 13 of 18 genomes (SCO4564, RHA1_ro05911, Francci3_0540, Noca_0522, SAV_4839, JNB_09019, Acel_0269, SACE_6900, Amir_6680, SGR_2982, Svir_03180, Namu_0976, ROP_59730)
- nuoE (NADH-ubiquinone oxidoreductase chain E (EC 1.6.5.3)): 13 of 18 genomes (SCO4566, RHA1_ro05913, Francci3_0542, Noca_0524, SAV_4841, JNB_09009, Acel_0271, SACE_6898, Amir_6678, SGR_2980, Svir_03200, Namu_0978, ROP_59750)
- nuoF (NADH-ubiquinone oxidoreductase chain F (EC 1.6.5.3)): 13 of 18 genomes (SCO4567, RHA1_ro05914, Francci3_0543, Noca_0525, SAV_4842, JNB_09004, Acel_0272, SACE_6897, Amir_6677, SGR_2979, Svir_03210, Namu_0979, ROP_59760)
- nuoG (NADH-ubiquinone oxidoreductase chain G (EC 1.6.5.3)): 13 of 18 genomes (SCO4568, RHA1_ro05915, Francci3_0544, Noca_0526, SAV_4843, JNB_08999, Acel_0273, SACE_6896, Amir_6676, SGR_2978, Svir_03220, Namu_0980, ROP_59770)
- nuoH (NADH-ubiquinone oxidoreductase chain H (EC 1.6.5.3)): 13 of 18 genomes (SCO4569, RHA1_ro05916, Francci3_0545, Noca_0527, SAV_4844, JNB_08994, Acel_0274, SACE_6895, Amir_6675, SGR_2977, Svir_03230, Namu_0981, ROP_59780)
- nuoI (NADH-quinone oxidoreductase, chain I): 13 of 18 genomes (SCO4570, RHA1_ro05917, Francci3_0546, Noca_0528, SAV_4845, JNB_08989, Acel_0275, SACE_6894, Amir_6674, SGR_2976, Svir_03240, Namu_0982, ROP_59790)
- nuoJ (NADH-ubiquinone oxidoreductase chain J (EC 1.6.5.3)): 13 of 18 genomes (SCO4571, RHA1_ro05918, Francci3_0547, Noca_0529, SAV_4846, JNB_08984, Acel_0276, SACE_6893, Amir_6673, SGR_2975, Svir_03250, Namu_0983, ROP_59800)
- nuoK (NADH-ubiquinone oxidoreductase chain K (EC 1.6.5.3)): 13 of 18 genomes (SCO4572, RHA1_ro05919, Francci3_0548, Noca_0530, SAV_4847, JNB_08979, Acel_0277, SACE_6892, Amir_6672, SGR_2974, Svir_03260, Namu_0984, ROP_59810)
- nuoL (NADH-ubiquinone oxidoreductase chain L (EC 1.6.5.3)): 13 of 18 genomes (SCO4573, RHA1_ro05920, Francci3_0549, Noca_0531, SAV_4848, JNB_08974, Acel_0278, SACE_6891, Amir_6671, SGR_2973, Svir_03270, Namu_0985, ROP_59820)
- nuoM (NADH-ubiquinone oxidoreductase chain M (EC 1.6.5.3)): 13 of 18 genomes (SCO4574, RHA1_ro05921, Francci3_0550, Noca_0532, SAV_4849, JNB_08969, Acel_0279, SACE_6890, Amir_6670, SGR_2972, Svir_03280, Namu_0986, ROP_59830)
- nuoN (NADH-ubiquinone oxidoreductase chain N (EC 1.6.5.3)): 13 of 18 genomes (SCO4575, RHA1_ro05922, Francci3_0551, Noca_0533, SAV_4850, JNB_08964, Acel_0280, SACE_6889, Amir_6669, SGR_2971, Svir_03290, Namu_0987, ROP_59840)
- hemB (Porphobilinogen synthase (EC 4.2.1.24)): 10 of 18 genomes (Franean1_6128, Francci3_0488, Noca_0497, SAV_4742, RER_16440, JNB_09274, Acel_0235, SGR_4158, Svir_02880, ROP_17220)
- COG0644 (putative NAD-dependent reductase, COG0644): 6 of 18 genomes (Franean1_6095, Francci3_0537, Acel_0266, SACE_6903, Amir_6683, Namu_0973)
- ndh (NADH dehydrogenase (EC 1.6.99.3)): 5 of 18 genomes (SCO3092, SAV_3529, AAur_1268, Arth_1152, SGR_4443)
- atpI (ATP synthase protein I): 5 of 18 genomes (SCO5366, Noca_1755, SAV_2888, JNB_07044, SGR_2170)
- atpB (ATP synthase A chain (EC 3.6.3.14)): 5 of 18 genomes (SCO5367, Noca_1757, SAV_2887, JNB_07039, SGR_2169)
- atpE (ATP synthase C chain (EC 3.6.3.14)): 5 of 18 genomes (SCO5368, Noca_1758, SAV_2886, JNB_07034, SGR_2168)
- atpF (ATP synthase B chain (EC 3.6.3.14)): 5 of 18 genomes (SCO5369, Noca_1759, SAV_2885, JNB_07029, SGR_2167)
- atpH (ATP synthase delta chain (EC 3.6.3.14)): 5 of 18 genomes (SCO5370, Noca_1760, SAV_2884, JNB_07024, SGR_2166)
- atpA (ATP synthase alpha chain (EC 3.6.3.14)): 5 of 18 genomes (SCO5371, Noca_1761, SAV_2883, JNB_07019, SGR_2165)
- atpG (ATP synthase gamma chain (EC 3.6.3.14)): 5 of 18 genomes (SCO5372, Noca_1762, SAV_2882, JNB_07014, SGR_2164)
- atpD (ATP synthase beta chain (EC 3.6.3.14)): 5 of 18 genomes (SCO5373, Noca_1763, SAV_2881, JNB_07009, SGR_2163)
- atpC (ATP synthase epsilon chain (EC 3.6.3.14)): 5 of 18 genomes (SCO5374, Noca_1764, SAV_2880, JNB_07004, SGR_2162)
- SCO3101 (putative lipoprotein): 3 of 18 genomes (SCO3101, SAV_3538, SGR_4433)
- mazG (Nucleoside triphosphate pyrophosphohydrolase MazG): 3 of 18 genomes (SCO3100, SAV_3537, SGR_4434)
- hppA (Pyrophosphate-energized proton pump (EC 3.6.1.1)): 3 of 18 genomes (SCO3547, SAV_4616, Svir_35830)
- resA (Thiol:disulfide oxidoreductase related to ResA): 3 of 18 genomes (SCO4472, SAV_4798, SGR_4196)
- ccdA (Cytochrome c-type biogenesis protein CcdA (DsbD analog)): 3 of 18 genomes (SCO4473, SAV_4799, SGR_4197)
- resB (Ccs1/ResB-related putative cytochrome C-type biogenesis protein): 3 of 18 genomes (SCO4474, SAV_4800, SGR_4198)
- resC (Cytochrome c-type biogenesis protein CcsA/ResC): 3 of 18 genomes (SCO4475, SAV_4801, SGR_4199)
- cydA (Cytochrome d ubiquinol oxidase subunit I (EC 1.10.3.-)): 3 of 18 genomes (SCO3945, SAV_4260, SGR_3646)
- cydB (Cytochrome d ubiquinol oxidase subunit II (EC 1.10.3.-)): 3 of 18 genomes (SCO3946, SAV_4259, SGR_3645)
- cydCD (ABC transporter permease CydC / ATP-binding protein CydD): 3 of 18 genomes (SCO3947, SAV_4258, SGR_3644)
- fadD (Long-chain-fatty-acid--CoA ligase (EC 6.2.1.3)): 3 of 18 genomes (RHA1_ro06034, RER_40980, ROP_60930)
- choD (Cholesterol oxidase (EC 1.1.3.6)): 3 of 18 genomes (RHA1_ro06201, RER_19350, ROP_62610)
- cyp16 (putative cytochrome P450 hydroxylase): 2 of 18 genomes (SCO3099, SGR_4436)
- coxM (Carbon monoxide dehydrogenase medium chain (EC 1.2.99.2)): 2 of 18 genomes (RHA1_ro05230, ROP_52770)
- coxS (Carbon monoxide dehydrogenase small chain (EC 1.2.99.2)): 2 of 18 genomes (RHA1_ro05231, ROP_52780)
- coxL (Carbon monoxide dehydrogenase form I, large chain( EC:1.2.99.2 )): 2 of 18 genomes (RHA1_ro05232, ROP_52790)
- coxF (Carbon monoxide dehydrogenase F protein): 2 of 18 genomes (RHA1_ro05233, ROP_52800)
- coxD (Carbon monoxide dehydrogenase D protein): 2 of 18 genomes (RHA1_ro05234, ROP_52810)
- coxG (Carbon monoxide dehydrogenase G protein): 2 of 18 genomes (RHA1_ro05235, ROP_52820)
- coxE (Carbon monoxide dehydrogenase E protein): 2 of 18 genomes (RHA1_ro05236, ROP_52830)
- COG1960 (Acyl-CoA dehydrogenase protein, COG1960): 2 of 18 genomes (RHA1_ro11313, ROP_33030)
- dhaS (Acetaldehyde dehydrogenase (EC 1.2.1.10)): 2 of 18 genomes (RHA1_ro02831, ROP_25550)
- adhB (Alcohol dehydrogenase (EC 1.1.1.1), Zn-dependent): 2 of 18 genomes (RHA1_ro02832, ROP_25560)
- pntAa (NAD(P) transhydrogenase alpha subunit (EC 1.6.1.2)): 2 of 18 genomes (RHA1_ro01583, ROP_12860)
- pntAb (NAD(P) transhydrogenase alpha subunit (EC 1.6.1.2)): 2 of 18 genomes (RHA1_ro01582, ROP_12850)
- pntB (NAD(P) transhydrogenase subunit beta (EC 1.6.1.2)): 2 of 18 genomes (RHA1_ro01581, ROP_12840)
- pdhA (pyruvate dehydrogenase E1 component, alpha subunit): 2 of 18 genomes (AAur_1521, Arth_1381)
- pdhB (Pyruvate dehydrogenase E1 component, beta subunit): 2 of 18 genomes (AAur_1522, Arth_1382)
- pdhC (Pyruvate dehydrogenase E2 (dihydrolipoamide acetyltransferase)): 2 of 18 genomes (AAur_1523, Arth_1383)
- SC6C5.04c (hypothetical protein SCO6168): 1 of 18 genomes (SCO6168)
- SGR_4435 (tetratricopeptide TPR_4): 1 of 18 genomes (SGR_4435)

Regulog: Rex - Actinomycetales
Biological process: Energy metabolism
Effector: NADH
Regulator family: Rex
